Reaction: 2-oxoglutarate (MNXM1368744) + L-cysteinylglycine (MNXM683) = N-(4-oxoglutaryl)-L-cysteinylglycine (MNXM745469) + H2O (WATER)
Mass and charge balanced.
Compounds:
- 2-oxoglutarate (MNXM1368744; chebi:16810), C5H4O5, charge -2, SMILES O=C([O-])CCC(=O)C(=O)[O-]
- L-cysteinylglycine (MNXM683; chebi:61694), C5H10N2O3S, charge 0, SMILES [NH3+][C@@H](CS)C(=O)NCC(=O)[O-]
- N-(4-oxoglutaryl)-L-cysteinylglycine (MNXM745469; chebi:138256), C10H12N2O7S, charge -2, SMILES O=C([O-])CNC(=O)[C@H](CS)NC(=O)CCC(=O)C(=O)[O-]
- H2O (WATER; mnx:WATER), H2O, charge 0, SMILES [H]O[H]

The same reaction in each source database:
- KEGG: N-(4-Oxoglutaryl)-L-cysteinylglycine + H2O <=> 2-Oxoglutarate + Cys-Gly
- MetaCyc: N-(4-oxoglutaryl)-L-cysteinylglycine + H2O => 2-oxoglutarate + L-cysteinylglycine
- Rhea: N-(4-oxoglutaryl)-L-cysteinylglycine + H2O = L-cysteinylglycine + 2-oxoglutarate
- ModelSEED: H2O + N-(4-oxoglutaryl)-L-cysteinylglycine = 2-Oxoglutarate + Cys-Gly

Names: N-(4-oxoglutaryl)-L-cysteinylglycine amidohydrolase; deaminated glutathione amidase
EC numbers: 3.5.1.128 (deaminated glutathione amidase)
Source identifiers: KEGG R12024, MetaCyc RXN-18696, Rhea 54532, ModelSEED rxn42246
MetaNetX MNXR170304
